Ortholog: adhesion G protein-coupled receptor B3
KEGG ortholog K04598
Symbol: ADGRB3, BAI3

[Functional classification]
KEGG Orthology (KO) > Brite Hierarchies > Protein families: metabolism > Peptidases and inhibitors
KEGG Orthology (KO) > Brite Hierarchies > Protein families: signaling and cellular processes > G protein-coupled receptors
Peptidases and inhibitors > Mixed peptidases > Family P2
G protein-coupled receptors > Adhesion receptor family > Brain-specific angiogenesis inhibitor (BAI)

[Genes in model organisms]
Homo sapiens (human): ADGRB3
Mus musculus (house mouse): Adgrb3
Rattus norvegicus (rat): Adgrb3
Danio rerio (zebrafish): adgrb3

[References]
Shiratsuchi T et al. Cloning and characterization of BAI2 and BAI3, novel genes homologous to brain-specific angiogenesis inhibitor 1 (BAI1). Cytogenet Cell Genet 79:103-8 (1997) PMID:9533023
